L-lysine biosynthesis via DAP pathway in Shewanella amazonensis (strain ATCC BAA-1098 / SB2B)

Class: Amino-acid biosynthesis

Sub-pathway: (S)-tetrahydrodipicolinate from L-aspartate
Step 4 of 4: 4-hydroxy-tetrahydrodipicolinate reductase, gene dapB (Sama_2505), UniProt A1S8K1, EC 1.17.1.8
  (S)-2,3,4,5-tetrahydrodipicolinate + NAD(+) + H2O = (2S,4S)-4-hydroxy-2,3,4,5-tetrahydrodipicolinate + NADH + H(+) [RHEA:35323]
  (S)-2,3,4,5-tetrahydrodipicolinate + NADP(+) + H2O = (2S,4S)-4-hydroxy-2,3,4,5-tetrahydrodipicolinate + NADPH + H(+) [RHEA:35331]
  Location: Cytoplasm
  Function: Catalyzes the conversion of 4-hydroxy-tetrahydrodipicolinate (HTPA) to tetrahydrodipicolinate.
  Evidence for the pathway: by sequence model

Sub-pathway: LL-2,6-diaminopimelate from (S)-tetrahydrodipicolinate (succinylase route)
Step 1 of 3: 2,3,4,5-tetrahydropyridine-2,6-dicarboxylate N-succinyltransferase, gene dapD (Sama_1136), UniProt A1S4N7, EC 2.3.1.117
  (S)-2,3,4,5-tetrahydrodipicolinate + succinyl-CoA + H2O = (S)-2-succinylamino-6-oxoheptanedioate + CoA [RHEA:17325]
  Location: Cytoplasm
  Evidence for the pathway: by sequence model
Step 3 of 3: Succinyl-diaminopimelate desuccinylase, gene dapE (Sama_1647), UniProt A1S647, EC 3.5.1.18
  N-succinyl-(2S,6S)-2,6-diaminopimelate + H2O = (2S,6S)-2,6-diaminopimelate + succinate [RHEA:22608]
  Cofactors: Zn(2+), Co(2+)
  Evidence for the pathway: by sequence model

Sub-pathway: DL-2,6-diaminopimelate from LL-2,6-diaminopimelate
Step 1 of 1: Diaminopimelate epimerase, gene dapF (Sama_3249), UniProt A1SAP5, EC 5.1.1.7
  (2S,6S)-2,6-diaminopimelate = meso-2,6-diaminopimelate [RHEA:15393]
  Location: Cytoplasm
  Evidence for the pathway: by sequence model
